Type: complex
Organism: Homo sapiens

Curated causal relations that act on it:
1. KAT8 (Histone acetyltransferase KAT8) is a component of [this complex].
  Evidence (PMID 16227571; Homo sapiens, HeLa cell): We describe a stable, multisubunit human histone acetyltransferase complex (hMSL) that contains homologs of the Drosophila dosage compensation proteins MOF, MSL1, MSL2, and MSL3. This complex shows strong specificity for histone H4 lysine 16 in chromatin in vitro, and RNA interference-mediated knockdown experiments reveal that it is responsible for the majority of H4 acetylation at lysine 16 in the cell.
2. MSL1 (Male-specific lethal 1 homolog) is a component of [this complex].
  Evidence (PMID 16227571; Homo sapiens, HeLa cell): We describe a stable, multisubunit human histone acetyltransferase complex (hMSL) that contains homologs of the Drosophila dosage compensation proteins MOF, MSL1, MSL2, and MSL3. This complex shows strong specificity for histone H4 lysine 16 in chromatin in vitro, and RNA interference-mediated knockdown experiments reveal that it is responsible for the majority of H4 acetylation at lysine 16 in the cell.
3. MSL2 (E3 ubiquitin-protein ligase MSL2) is a component of [this complex].
  Evidence (PMID 16227571; Homo sapiens, HeLa cell): We describe a stable, multisubunit human histone acetyltransferase complex (hMSL) that contains homologs of the Drosophila dosage compensation proteins MOF, MSL1, MSL2, and MSL3. This complex shows strong specificity for histone H4 lysine 16 in chromatin in vitro, and RNA interference-mediated knockdown experiments reveal that it is responsible for the majority of H4 acetylation at lysine 16 in the cell.
4. MSL3 (MSL complex subunit 3) is a component of [this complex].
  Evidence (PMID 16227571; Homo sapiens, HeLa cell): We describe a stable, multisubunit human histone acetyltransferase complex (hMSL) that contains homologs of the Drosophila dosage compensation proteins MOF, MSL1, MSL2, and MSL3. This complex shows strong specificity for histone H4 lysine 16 in chromatin in vitro, and RNA interference-mediated knockdown experiments reveal that it is responsible for the majority of H4 acetylation at lysine 16 in the cell.

Regulated entity: MSL acetyltransferase
Identifier: SIGNOR-C344
Members: MSL1, MSL3, KAT8, MSL2